Organism: Anaeromyxobacter dehalogenans (strain 2CP-C)

Sub-pathway: N-formimidoyl-L-glutamate from L-histidine
Step 1 of 3: Histidine ammonia-lyase, gene hutH (Adeh_1814), UniProt Q2IIV4, EC 4.3.1.3
  L-histidine = trans-urocanate + NH4(+) [RHEA:21232]
  Location: Cytoplasm
  Evidence for the pathway: by sequence model
Step 3 of 3: Imidazolonepropionase, gene hutI (Adeh_1507), UniProt Q2IHZ6, EC 3.5.2.7
  4-imidazolone-5-propanoate + H2O = N-formimidoyl-L-glutamate [RHEA:23660]
  Cofactors: Zn(2+), Fe(3+)
  Location: Cytoplasm
  Evidence for the pathway: by sequence model

Pathway: L-histidine degradation into L-glutamate (amino-acid degradation) in Anaeromyxobacter dehalogenans (strain 2CP-C).
